Organism: Rattus norvegicus
Source: miRTarBase
Content: experimentally tested microRNA to target interactions; genes are those of the organism named

Repressed targets with strong evidence (2):
- Tcf4 (transcription factor 4): Immunofluorescence, Immunohistochemistry (IHC), Immunoprecipitaion (IP), qRT-PCR, Western blotting (site CUAAAGCAUUAAGUUGCACUUUGGU); PMID 33951279
- Txnip (thioredoxin interacting protein): ELISA, Luciferase reporter assay, qRT-PCR, Western blot; PMID 26934991

microRNA: rno-miR-20a-5p
